Pathway figure: Proteolysis pathway was mediated by ubiquitin in tea leaves under drought stress
Paper: Global Ubiquitome Profiling Revealed the Roles of Ubiquitinated Proteins in Metabolic Pathways of Tea Leaves in Responding to Drought Stress. Hui Xie, et al. Sci Rep. 2019;9:4286. PMC6414630, F7
Candidate Homo sapiens genes, from OCR of the figure and alias matching: MFAP1, RNF144A, PSMD4, UBA2, PSMC2

Caption: Proteolysis pathway was mediated by ubiquitin in tea leaves under drought stress. The blue words indicate down-regulated proteins under drought stress, and the red words indicate proteins only identified in CK.
